Compound: Cyclohexane-1-carbonyl-CoA
KEGG compound C09823
Also called: Cyclohexane-1-carboxyl-CoA

Properties
- Formula: C28H46N7O17P3S
- Exact mass: 877.1884
- Mol weight: 877.69

Reactions
- Cyclohexane-1-carbonyl-CoA + Acceptor <=> Cyclohex-1-ene-1-carbonyl-CoA + Reduced acceptor (R05619, EC 1.3.-.-)
- Cyclohexane-1-carboxylate + CoA + ATP <=> Cyclohexane-1-carbonyl-CoA + AMP + Diphosphate (R05620, EC 6.2.1.-)
- Cyclohexane-1-carbonyl-CoA + Electron-transferring flavoprotein <=> Cyclohex-1-ene-1-carbonyl-CoA + Reduced electron-transferring flavoprotein (R10601, EC 1.3.8.11)
- Cyclohexane-1-carbonyl-CoA + NADP+ <=> Cyclohex-1-ene-1-carbonyl-CoA + NADPH + H+ (R12453, EC 1.3.1.120)
- Succinyl-CoA + Cyclohexane-1-carboxylate <=> Succinate + Cyclohexane-1-carbonyl-CoA (R13299, EC 2.3.1.315)

Pathways
- Benzoate degradation (map00362)
- Metabolic pathways (map01100)
- Microbial metabolism in diverse environments (map01120)

Modules
- Benzoate degradation, cyclohexanecarboxylic acid =>pimeloyl-CoA (M00540)

Classification
- Lipids > FA  Fatty acyls > FA07 Fatty esters > FA0705 Fatty acyl CoAs

Cross-references
- PubChem: 12011
- ChEBI: 28557
- LIPIDMAPS: LMFA07050312
- J-GLOBAL: J2.771.192H
